Pathway figure: Rho-GTPase signaling in leukocyte extravasation
Paper: Rho-GTPase signaling in leukocyte extravasation. Niels Heemskerk, et al. Cell Adh Migr. 2014 Mar 1;8(2):67-75. PMC4049863, F3
Possible Homo sapiens genes, matched automatically to the figure's text: ICAM1, RHOA, CDH5

Caption: Figure 3. Leukocyte adhesion-induced endothelial tension. Leukocyte adhesion results in the induction of actin-myosin contractility, as depicted in the figure, through the Rho-ROCK pathway or calcium signaling, resulting in MLC phosphorylation. This may finally result in the opening of cell–cell junctions, and thus, be involved in facilitating leukocyte TEM.
